microRNA: hsa-miR-569
Species: Homo sapiens
Database: miRTarBase
Content: experimentally tested microRNA to target interactions; genes are those of the organism named

Repressed targets with strong evidence (1):
- SPI1 (Spi-1 proto-oncogene): Luciferase reporter assay (site CUCACCCCUCCCACCCAUUAA); PMID 21360505

Weak evidence from HITS-CLIP, PMID 19536157 (3):
- ZPBP (zona pellucida binding protein)
- ZBTB34 (zinc finger and BTB domain containing 34)
- GPSM2 (G protein signaling modulator 2)

Weak evidence from HITS-CLIP, PMID 23824327 (6):
- ZBTB21 (zinc finger and BTB domain containing 21)
- MYCL (MYCL proto-oncogene, bHLH transcription factor)
- ZNF813 (zinc finger protein 813)
- PLAG1 (PLAG1 zinc finger)
- RSBN1 (round spermatid basic protein 1)
- ZFP14 (ZFP14 zinc finger protein)

Weak evidence from PAR-CLIP, PMID 20371350 (11):
TUBA1B, ZNF711, CSRP3, MOB4, HSPE1-MOB4, TFDP1, YWHAE, COL1A2, AKT3, MSL2, TIMM8A

Weak evidence from PAR-CLIP, PMID 21572407 (10):
ACTA1, DCUN1D1, FAM217B, NAA30, NAP1L1, NAXD, PAFAH1B2, RNF141, RNF6, SLC35E2B

Weak evidence from PAR-CLIP, PMID 22012620 (4):
- MYBPC1 (myosin binding protein C1)
- POU2F1 (POU class 2 homeobox 1)
- TXNL1 (thioredoxin like 1)
- OLAH (oleoyl-ACP hydrolase)

Weak evidence from PAR-CLIP, PMID 22100165 (5):
- GSR (glutathione-disulfide reductase)
- HLF (HLF transcription factor, PAR bZIP family member)
- NCALD (neurocalcin delta)
- RAD51B (RAD51 paralog B)
- UQCRB (ubiquinol-cytochrome c reductase binding protein)

Weak evidence from PAR-CLIP, PMID 22291592 (2):
CSNK1G2 FITM2

Weak evidence from PAR-CLIP, PMID 23446348 (6):
PARD6B, GPATCH8, EIF5, RSBN1L, MON1B, GLO1

Weak evidence from PAR-CLIP, PMID 23592263 (9):
- ATP5MC3 (ATP synthase membrane subunit c locus 3)
- DENND5B (DENN domain containing 5B)
- FYTTD1 (forty-two-three domain containing 1)
- POLR1F (RNA polymerase I subunit F)
- SESN3 (sestrin 3)
- SLC25A36 (solute carrier family 25 member 36)
- UBR7 (ubiquitin protein ligase E3 component n-recognin 7)
- VSIG2 (V-set and immunoglobulin domain containing 2)
- ZFP36 (ZFP36 zinc finger CCCH-type)

Weak evidence from PAR-CLIP, PMID 24398324 (1):
- ZNF703 (zinc finger protein 703)

Weak evidence from PAR-CLIP, PMID 26701625 (2):
- DDR2 (discoidin domain receptor tyrosine kinase 2)
- PRR14L (proline rich 14 like)

Weak evidence from PAR-CLIP, PMID 27292025 (4):
- BCL2L11 (BCL2 like 11)
- MTRNR2L1 (MT-RNR2 like 1 (pseudogene))
- POLH (DNA polymerase eta)
- VAMP3 (vesicle associated membrane protein 3)
